3-benzylidene camphor
Pimephales promelas, Comparative Toxicogenomics Database, MeSH C511303

Interactions in context:
- 3-benzylidene camphor binds to and results in increased activity of ER protein (PMID 18992764)
